# SCAP-SREBF1 complex

Organism: Cricetulus griseus
Source: CORUM
Cell line: CHO cells
Purification: coimmunoprecipitation
Reference: PMID 9242699

Subunits (2):
- Scap (SREBF chaperone): Sterol regulatory element-binding protein cleavage-activating protein
- Srebf1 (sterol regulatory element binding transcription factor 1): Sterol regulatory element-binding protein 1

